MNXR104838: L-cysteine/L-threonine Na-dependent exchange (Thr-L in)

Reaction: L-threonine (MNXM142) [side 1] + Na(+) (MNXM27) [side 1] + L-cysteine (MNXM738068) [side 2] = L-threonine (MNXM142) [side 2] + Na(+) (MNXM27) [side 2] + L-cysteine (MNXM738068) [side 1]
Mass and charge balanced. Transport between compartments.

The same reaction in each source database:
- BiGG THRCYSNaEx (L-cysteine/L-threonine Na-dependent exchange (Thr-L in)): Sodium [cytosol] + L-Threonine [cytosol] + L-Cysteine [extracellular] = L-Cysteine [cytosol] + Sodium [extracellular] + L-Threonine [extracellular]
- VMH THRCYSNaEx: Sodium [extracellular] + L-cysteine [cytosol] + L-threonine [extracellular] => Sodium [cytosol] + L-cysteine [extracellular] + L-threonine [cytosol]
